Curated chemical-gene interactions, Comparative Toxicogenomics Database
Organism: Mus musculus

Effects on cell and tissue processes:
- [Doxorubicin affects carnitine metabolic process] which affects the abundance of the compound, in Serum (PMID 36587877)
- [fuzi drug herbal co-treated with Huang Qi] affects the reaction [[Doxorubicin affects carnitine metabolic process] which affects the abundance of the compound], in Serum (PMID 36587877)
- [sodium p-perfluorous nonenoxybenzene sulfonate affects carnitine metabolic process] which results in decreased abundance of the compound, in Serum (PMID 35377151)

Compound: lauroylcarnitine (MeSH C091947)
